Organism: Mycobacterium tuberculosis (strain ATCC 25618 / H37Rv)

Member: Putative peptidoglycan hydrolase Rv2525c, gene Rv2525c, UniProt I6XEI5, EC 3.2.1.17
  Hydrolysis of (1->4)-beta-linkages between N-acetylmuramic acid and N-acetyl-D-glucosamine residues in a peptidoglycan and between N-acetyl-D-glucosamine residues in chitodextrins. PMID:25260828
  Location: Secreted
  Evidence for the pathway: curator inference (PMID:25260828)
Member: N-acetylmuramoyl-L-alanine amidase Rv3717, gene Rv3717, UniProt I6Y4D2, EC 3.5.1.28
  Hydrolyzes the link between N-acetylmuramoyl residues and L-amino acid residues in certain cell-wall glycopeptides. PMID:24019530, PMID:24311595
  Cofactors: Zn(2+)
  Regulation: The structure reveals a short flexible hairpin turn that partially occludes the active site and may be involved in autoregulation.
  Location: Periplasm
  Evidence for the pathway: experimental (PMID:24019530, PMID:24311595)
Member: N-acetylmuramoyl-L-alanine amidase CwlM, gene cwlM (Rv3915), UniProt L7N653, EC 3.5.1.28
  Hydrolyzes the link between N-acetylmuramoyl residues and L-amino acid residues in certain cell-wall glycopeptides. PMID:15680239
  Location: Periplasm
  Function: Cell-wall hydrolase that hydrolyzes the amide bond between N-acetylmuramic acid and L-alanine in cell-wall glycopeptides. Is able to lyse whole mycobacteria, release peptidoglycan from the cell wall of M.luteus and M.smegmatis, and cleave N-acetylmuramoyl-L-alanyl-D-isoglutamine, releasing free N-acetylmuramic acid and dipeptide.
  Evidence for the pathway: experimental (PMID:15680239)

Pathway: peptidoglycan degradation (cell wall degradation) in Mycobacterium tuberculosis (strain ATCC 25618 / H37Rv).
